Caption: The study hypothesis and design. A, We suggested that that miR‐148a inhibits vascular endothelial growth factor (VEGF) through the inactivation of the phosphoryl‐ERK/hypoxia‐inducible factor‐1α (pERK/HIF‐1α) pathway. B, In vitro, we transfected miR‐148a into HCT116 and HT29 cells and established stable colorectal cancer (CRC) clones. The protein levels of pERK and HIF‐1α were examined through Western blotting and the mRNA levels of HIF‐1α were tested through RT‐PCR. The protein expression of VEGF was examined through ELISA
Paper: miR‐148a inhibits early relapsed colorectal cancers and the secretion of VEGF by indirectly targeting HIF‐1α under non‐hypoxia/hypoxia conditions. Hsiang‐Lin Tsai, et al. J Cell Mol Med. 2019 May;23(5):3572-3582. PMC6484316, F1
Pathway figure: The study hypothesis and design
